Reaction: O-{S-[(3R,19Z)-3-hydroxyoctatriacontenoylpantetheine]-4'-phosphoryl}-L-serine(1-) residue = O-[S-(2E,19Z-octatriacontadienoylpantetheine)-4'-phosphoryl]-L-serine(1-) residue + H2O
Mass and charge balanced.

The same reaction in each source database:
- MetaCyc: a cis-delta19-3-hydroxyC38:1-[acp] => a trans-delta2-cis-delta19-C38:2-[acp] + H2O
- ModelSEED: a cis-delta19-3-hydroxyC38:1-[acp] = H2O + a trans-delta2-cis-delta19-C38:2-[acp]

Names: cis-delta19-3-hydroxyC38:1-[acyl-carrier protein] dehydratase; RXN1G-1084.c
EC numbers: 4.2.1.M1
Source identifiers: MetaCyc RXN1G-1084, ModelSEED rxn26539
MetaNetX MNXR123461
